Pathway figure: Signaling and gene regulatory networks in pluripotent (naїve and primed) and teratocarcinoma stem cells
Paper: TGFβ Family Signaling Pathways in Pluripotent and Teratocarcinoma Stem Cells’ Fate Decisions: Balancing Between Self-Renewal, Differentiation, and Cancer. Olga Gordeeva. Cells. 2019 Dec;8(12):1500. PMC6953027, Figure 2
Text mining of the figure suggests these Homo sapiens genes: NANOG, SOX2, KLF2, LIF, NODAL, HGF, BDNF, EGF, CRIPTO, LIFR, SMAD6, SMAD7, CTNNB1, DUSP9, CD2, MAX, ESRRB, CDK4, KLF4, ID1, DAB2, CDX2, ID2, TCF3, FOXD3, GSC, PAX6

Caption: Signaling and gene regulatory networks in pluripotent (naїve and primed) and teratocarcinoma stem cells. Schematic representation of the TGF-β family, Leukemia inhibiting factor (LIF)/JAK/STAT, MEK/ERK, PI3K/AKT, and WNT/β-catenin/GSK3 signaling pathways and their targets that are involved in the regulation of self-renewal and differentiation of pluripotent and teratocarcinoma stem cells. The LIF/JAK/STAT3 pathway (yellow) activates core pluripotency factors (Oct4, Nanog, and Sox2) and Klf4 and promotes the naїve pluripotent state. The BMP contributes to the self-renewal of naїve pluripotent cells by inducing Id1-3 expression. Suppression of MEK and GSK3β with chemical inhibitors, together with LIF supplementation, facilitates the stabilization of naїve pluripotency and blocks differentiation stimuli. The reversal primed-to-naїve state conversion is achieved through the activation of ectopic expression of OCT4, SOX2, NANOG, KLF4, and KLF2 or exposure to various combinations of small molecule inhibitors and growth factors. The RTK/ PI3K/AKT signaling pathway (purple) supports the self-renewal of both the naїve and primed pluripotent states, whereas the receptor tyrosine kinases (RTK)/MEK/ERK signaling pathway (green) facilitates the transition from the naїve to the primed state. WNT signaling (brown) blocks GSK3 activity and stabilizes β-catenin, which reduces TCF3-mediated repression of pluripotency-specific genes. The bFGF/PI3K/Akt and TGFβ/ActivinA/Nodal signaling pathways stimulate the self-renewal of primed pluripotent stem cells. The TGFβ/Activin/Nodal/Smad2/3 (red) and BMP/GDF/Smad1/5/8 (blue) signaling branches are involved in the maintenance of the naїve and primed pluripotent states and in differentiation into different embryonic and extraembryonic lineages. Crosstalk between the TGFβ family and other signaling pathways and feedback within the TGFβ family signaling branches provide a dynamic equilibrium in the signal network of pluripotent stem cells, whereas TGFβ family signaling pathway rearrangements impair the differentiation of teratocarcinoma stem cells.
